Organism: Homo sapiens

Regulation collected from pathway and interaction resources:
1. Binding partners, no direction known: CLIC1 [HINT, IntAct, SPIKE; PMID 33961781, 32296183, 14667819]; CLIC4 [HINT, IntAct; PMID 33961781, 32296183]; CLIC5 [HINT, IntAct; PMID 33961781, 32296183]; PPP1CA [HINT, HPRD, IntAct, Lit-BM-17, SPIKE; PMID 22321011, 28330616, 33961781, 15231748, 32296183, 26186194]; PPP1CC [HINT, Lit-BM-17; PMID 21382349, 23080069, 24366813, 33961781, 26186194]

Intercellular roles and location: intracellular

Target: TPRN
Identifier: Q4KMQ1
Protein name: Taperin